# paiB regulon

Organism: Bacillus subtilis 168
Source: CoryneRegNet 7

Targets (1):
- nprE (BSU_14700), extracellular neutral metalloprotease: experimental (DBTBS), PMID 2108124

Regulator gene: BSU_32140, transcriptional regulator (regulates paiA expression)
